TAH1 (SGD:S000000656)
Organism: Saccharomyces cerevisiae S288C
Type: Gene Ontology causal activity model

Annotated activities:
- TAH1 acts in protein folding [mutant phenotype: PMID 15766533]
- TAH1 acts in box C/D snoRNP assembly [mutant phenotype: PMID 18268103]
- TAH1 has protein-folding chaperone binding; input HSP82 [physical interaction: PMID 15766533]
- TAH1 has protein-folding chaperone binding [direct assay: PMID 18412542]
Other statements:
- TAH1 (located in cytoplasm) [high throughput direct assay: PMID 14562095]
- TAH1 (located in nucleus) [high throughput direct assay: PMID 14562095]
- TAH1 (part of R2TP complex) [physical interaction: PMID 18268103]